A compound

Properties
- Formula: C27H43NO8
- Exact mass: 509.2989
- Mol weight: 509.63

Classification
- Phytochemical compounds > Alkaloids > Alkaloids derived by amination reactions > Terpenoid alkaloids

The compound described above: Tricornine
KEGG compound C08715

Cross-references
- CAS: 26871-60-3
- PubChem: 10908
- ChEBI: 9696
- KNApSAcK: C00001671
- NIKKAJI: J2.079.943I
